# (L5d3-C-Formyl-Lyxf)1 (LGlcNMe)1
KEGG glycan G09963

Properties
- Mass: 337.3
- Composition: (L5d3-C-Formyl-Lyxf)1 (LGlcNMe)1

Cross-references
- CCSD
- GlyTouCan: G86477RB
- JCGGDB: JCGG-STR015067
